Text mining of the figure suggests these Homo sapiens genes: LRP5, LRP6, APC, GSK3B, CTNNB1, TEAD4, TEAD2, TEAD1, TEAD3, NOTUM

Caption: A schematic representation of the OFF and ON state of the Wnt pathway. (a) A scheme of the Wnt OFF state. The lack of Wnt ligands leads to the degradation of β-catenin, YAP/TAZ. Consequently, the level of β-catenin and YAP/TAZ in the cytoplasm is low, and they cannot enter the nucleus and activate their target genes. (b) A scheme of the Wnt ON state. Wnt ligands interacting with Frizzled inhibit the degradation of β-catenin and YAP/TAZ which accumulates in the cytoplasm and can enter the nucleus and interact with TCF/LEF and activate Wnt-responsive genes. See text for details.
Paper: Crosstalk between the Hippo Pathway and the Wnt Pathway in Huntington’s Disease and Other Neurodegenerative Disorders. Pasquale Sileo, et al. Cells. 2022 Nov;11(22):3631. PMC9688160, F2
Pathway figure: Crosstalk between the Hippo Pathway and the Wnt Pathway in Huntington’s Disease and Other Neurodegenerative Disorders
